Man(2NAc3NAc)A-(beta1,3)-Fuc2NAc-PP-Undecaprenyl (cpd17099) in ModelSEED biochemistry

formula C71H119N3O19P3, charge 0

Formed in:
- UDP-N-acetyl-D-mannosamine (2NAc(CH3C=NH)) acid + Fuc2NAc-PP-Undecaprenyl <=> UMP + Man(2NAc3NAc)A-(beta1,3)-Fuc2NAc-PP-Undecaprenyl (rxn13922)
Consumed in:
- UDP-N-acetyl-D-manosamine (2NAc3NAc) acid + Man(2NAc3NAc)A-(beta1,3)-Fuc2NAc-PP-Undecaprenyl <=> UMP + Man(2NAc3N)(3,-CH3C=NH)A-(beta1,4)-Man(2NAc3NAc)A-(beta1,3)-Fuc2NAc-PP-Undecaprenyl (rxn13923)